sox2 (ZFIN:ZDB-GENE-030909-1)
Organism: Danio rerio
Type: Gene Ontology causal activity model

Annotated activities:
- sox2 has chromatin binding [direct assay: PMID 24643012]
- sox2 acts causally upstream of or within fin regeneration [mutant phenotype: PMID 20089153]
- sox2 acts causally upstream of or within otic placode development [mutant phenotype: PMID 29355522]
- sox2 acts causally upstream of or within cell population proliferation [mutant phenotype: PMID 25150399]
- sox2 acts causally upstream of or within otic vesicle development [mutant phenotype: PMID 29355523]
- sox2 acts causally upstream of or within pineal gland development [mutant phenotype: PMID 24498133]
- sox2 acts causally upstream of or within epithalamus development [mutant phenotype: PMID 24498133]
- sox2 acts causally upstream of or within regeneration [mutant phenotype: PMID 20025865]
- sox2 acts causally upstream of or within positive regulation of DNA-templated transcription [direct assay: PMID 16408288]
- sox2 acts causally upstream of or within eye morphogenesis [mutant phenotype: PMID 16603149]
- sox2 acts causally upstream of or within inner ear receptor cell development [genetic interaction: PMID 20025865]
- sox2 has sequence-specific DNA binding; input sox3 [physical interaction: PMID 23950494]
- sox2 has sequence-specific DNA binding [direct assay: PMID 23950494]
- sox2 has sequence-specific DNA binding; input sox2 [physical interaction: PMID 23950494]
- sox2 has sequence-specific DNA binding; input sox19a [physical interaction: PMID 23950494]
- sox2 has sequence-specific DNA binding; input sox19b [physical interaction: PMID 23950494]
- sox2 has sequence-specific DNA binding; input nanog [physical interaction: PMID 23950494]
- sox2 has sequence-specific DNA binding; input pou5f3 [physical interaction: PMID 23950494]
- sox2 has sequence-specific DNA binding; input bambia [physical interaction: PMID 23950494]
- sox2 has sequence-specific DNA binding; input foxd5 [physical interaction: PMID 23950494]
Other statements:
- sox2 (contributes to DNA-binding transcription factor activity) [direct assay: PMID 16408288]
- sox2 (part of transcription regulator complex) [curator inference: PMID 16408288]